LETM2 (Homo sapiens): relations recorded in Comparative Toxicogenomics Database

LETM2 is affected by N(alpha)-methyl-L-tryptophan [PMID 31054353]; acrylamide [PMID 32763439]; aflatoxin B1 [PMID 21632981]; aristolochic acid A [PMID 33212167]; benzo[a]pyrene [PMID 21632981, 32234424]; bis(2-ethylhexyl) phthalate [PMID 31163220]; bisphenol A [PMID 31601247]; butanal [PMID 26079696]; copper(II) sulfate [PMID 19549813]; cyclosporin A [PMID 21632981, 25562108]; fulvestrant [PMID 31601247]; leflunomide [PMID 28988120]; methylarsonous acid [PMID 23487506]; methylisothiazolinone [PMID 31629900]; paracetamol [PMID 26690555]; pentanal [PMID 26079696]; potassium chromate [PMID 22714537]; quercetin [PMID 21632981]; silicon dioxide [PMID 25895662]; theophylline [PMID 18951874].